MNXR172121: pterin deaminase

Reaction: 2,4-Dihydroxy-6-(D-erythro-1,2,3-trihydroxypropyl)pteridine (MNXM1099652) + NH4(+) (MNXM729302) = D-erythro-neopterin (MNXM737038) + H2O (WATER)
Not balanced or not checked.
Compounds:
- 2,4-Dihydroxy-6-(D-erythro-1,2,3-trihydroxypropyl)pteridine (MNXM1099652; sabiorkM:30037)
- NH4(+) (MNXM729302; chebi:28938), H4N, charge 1, SMILES [H][N+]([H])([H])[H]
- D-erythro-neopterin (MNXM737038; chebi:49771), C9H11N5O4, charge 0, SMILES NC1=NC2=NC=C([C@H](O)[C@H](O)CO)N=C2C(=O)N1
- H2O (WATER; mnx:WATER), H2O, charge 0, SMILES [H]O[H]
EC numbers: 3.5.4.11 (pterin deaminase)

The same reaction in each source database:
- SABIO-RK 14225: H2O + Neopterin = NH3 + 2,4-Dihydroxy-6-(D-erythro-1,2,3-trihydroxypropyl)pteridine
